LPS lipid A biosynthesis in Wigglesworthia glossinidia brevipalpis

Class: Bacterial outer membrane biogenesis

Member: Bifunctional protein GlmU, gene glmU (WIGBR0100), UniProt Q8D3J1, EC 2.7.7.23, 2.3.1.157
  alpha-D-glucosamine 1-phosphate + acetyl-CoA = N-acetyl-alpha-D-glucosamine 1-phosphate + CoA + H(+) [RHEA:13725]
  N-acetyl-alpha-D-glucosamine 1-phosphate + UTP + H(+) = UDP-N-acetyl-alpha-D-glucosamine + diphosphate [RHEA:13509]
  Cofactors: Mg(2+)
  Location: Cytoplasm
  Evidence for the pathway: by sequence model
